Indanazoline (INN)
KEGG drug D08075

[Properties]
- Formula: C12H15N3
- Exact mass: 201.1266
- Mol weight: 201.27

[Efficacy]
- Vasoconstrictor, Sympathomimetic

[Classification]
- Anatomical Therapeutic Chemical (ATC) classification > R RESPIRATORY SYSTEM > R01 NASAL PREPARATIONS > R01A DECONGESTANTS AND OTHER NASAL PREPARATIONS FOR TOPICAL USE > R01AA Sympathomimetics, plain > R01AA15 Indanazoline

[Comment]
- ATC code: R01AA15
- Chemical structure group: DG01393

[Cross-references]
- CAS: 40507-78-6
- PubChem: 96024765
- LigandBox: D08075
- NIKKAJI: J16.493C
